Glutaredoxin (cpd13049) in ModelSEED biochemistry

formula C10H16N3O6S, charge -1, mass 306.0

KEGG C07292

Consumed in:
- Arsenate + Glutaredoxin <=> Arsenite + Glutaredoxin disulfide (rxn06961, EC 1.20.4.1)
- L-Selenocysteine + Glutaredoxin <=> Sulfite + L-Cysteine + Glutaredoxin disulfide (rxn40216)